MNXR136543: rbs_569

Reaction: alpha,alpha-trehalose [side 1] + Tre-EIIBC-phosphate [side 2] = alpha,alpha-trehalose 6-phosphate [side 2] + Tre-EIIBC [side 2]
Not balanced or not checked. Transport between compartments.
Compounds:
- alpha,alpha-trehalose (MNXM1364185; chebi:16551), C12H22O11, charge 0, SMILES OC[C@H]1O[C@H](O[C@H]2O[C@H](CO)[C@@H](O)[C@H](O)[C@H]2O)[C@H](O)[C@@H](O)[C@@H]1O
- Tre-EIIBC-phosphate (MNXM7823; seedM:cpd16161)
- alpha,alpha-trehalose 6-phosphate (MNXM448; chebi:58429), C12H21O14P, charge -2, SMILES O=P([O-])([O-])OC[C@H]1O[C@H](O[C@H]2O[C@H](CO)[C@@H](O)[C@H](O)[C@H]2O)[C@H](O)[C@@H](O)[C@@H]1O
- Tre-EIIBC (MNXM7822; seedM:cpd16160)

The same reaction in each source database:
- ModelSEED rxn11188 (rbs_569): TRHL [outside] + Tre-EIIBC-phosphate [inside] = Trehalose 6-phosphate [inside] + Tre-EIIBC [inside]
